Pathway figure: Comprehensive Review of the Key Characteristics of the Genus Mentha, Natural Compounds and Biotechnological Approaches for the Production of Secondary Metabolites
Paper: A Comprehensive Review of the Key Characteristics of the Genus Mentha, Natural Compounds and Biotechnological Approaches for the Production of Secondary Metabolites. Shirin Yousefian, et al. Iran J Biotechnol. 2023 Oct;21(4):NA. PMC10804064, F2
Possible Homo sapiens genes, matched automatically to the figure's text: MVK, PMVK, KLHL27, C5

Caption: An overview of terpenoids biosynthetic pathway ( 195 )
